Curated chemical-gene interactions, Comparative Toxicogenomics Database
Organism: Mus musculus

The compound results in increased phosphorylation of protein:
- Foxo1, Irs1 (PMID 17805585)

The compound results in increased localization of protein:
- Slc2a4 (PMID 17805585)

Interactions in context:
- the compound results in increased phosphorylation of and results in increased activity of AKT1 protein (PMID 17805585)
- [the compound results in increased phosphorylation of and results in increased activity of AKT1 protein] which results in increased phosphorylation of FOXO1 protein (PMID 17805585)
- [the compound results in increased phosphorylation of FOXO1 protein] inhibits the reaction [[FOXO1 protein binds to G6PC1 promoter] which results in increased expression of G6PC1 mRNA] (PMID 17805585)

Compound: bis(allixinato)oxovanadium(IV) (MeSH C511635)
